TBC1D7 (TBC1 domain family, member 7)
Signalling relations curated in SPIKE. Organism: Homo sapiens.

- Interacts with: BECN1 (IP) [PMID 20562859]